Ortholog: cyclin-dependent kinase inhibitor FAR1
KEGG ortholog K06652
Symbol: FAR1

## Pathways
- MAPK signaling pathway - yeast (map04011)
- Cell cycle - yeast (map04111)

## Genes in model organisms
- Saccharomyces cerevisiae (budding yeast): FAR1

## References
- Jeoung DI et al. Cln3-associated kinase activity in Saccharomyces cerevisiae is regulated by the mating factor pathway. Mol Cell Biol 18:433-41 (1998) PMID:9418890
- McKinney JD and Cross FR. FAR1 and the G1 phase specificity of cell cycle arrest by mating factor in Saccharomyces cerevisiae. Mol Cell Biol 15:2509-16 (1995) PMID:7739534
